BARD1 (BRCA1 associated RING domain 1)
Signalling relations curated in SPIKE. Organism: Homo sapiens.

- Member of: BRCA1-BARD1-BACH1 (complex); UIMCI-BRCA1-BARD1 (complex); BRCA1-BARD1 (complex)
- Upstream: E2F4 activates (+) BARD1 by transcription regulation. Generated from Curie catalysis cre1090 and reaction () [Calzone 2008, PMID 18319725]
- Upstream: CycE-Cdk2 regulates (effect not stated) BARD1 by phosphorylation [Hayami 2005, PMID 15665273]
- Upstream: CycB-Cdc2 regulates (effect not stated) BARD1 by phosphorylation [Hayami 2005, PMID 15665273]
- Upstream: ATM activates (+) BARD1 by phosphorylation [Kim 2006, PMID 16651405]
- Downstream: BARD1 activates (+) BRCA1 by physical interaction [Greenberg 2008, PMID 18369654]
- Interacts with: EWSR1 (IP) [PMID 16713569]; LRIF1 (Y2H) [PMID 15383276]; CEP126 (Y2H) [PMID 17145710]; KBTBD7 (IP) [PMID 15383276, 16713569]; PIAS4 (IP) [PMID 15383276, 16713569]; HAP1 (IP) [PMID 15383276, 16713569]; GIT1 (IP) [PMID 15383276, 16713569]; BRD7 (IP) [PMID 15383276, 16713569]; GPRASP2 (IP) [PMID 15383276, 16713569]; ING5 (IP) [PMID 15383276, 16713569]; FEZ1 (IP) [PMID 15383276, 16713569]; SETDB1 (IP) [PMID 15383276, 16713569]; CDK1 (IP) [PMID 16713569]; BCL3 (IP) [PMID 16713569]; BRCA1 (IP) [PMID 11573085, 16713569]; KAT7 (IP) [PMID 15383276, 16713569]; PTN (IP) [PMID 15383276, 16713569]; POU2F1 (IP) [PMID 16713569]; ZHX1 (IP) [PMID 15383276, 16713569]; TCERG1 (IP) [PMID 15383276, 16713569]; ELP1 (IP) [PMID 15383276, 16713569]; KAT5 (IP) [PMID 15383276, 16713569]; UBE2I (IP) [PMID 16713569]; CHD3 (IP) [PMID 15383276, 16713569]